(GlcN)1 (Ino(acyl)-P)1 (Man)2 (EtN)1 (P)1
KEGG glycan G00148

[Properties]
* Composition: (GlcN)1 (Ino(acyl)-P)1 (Man)2 (EtN)1 (P)1

[Pathways]
* Glycosylphosphatidylinositol (GPI)-anchor biosynthesis (map00563)
* Metabolic pathways (map01100)

[Modules]
* GPI-anchor biosynthesis, core oligosaccharide (M00065)

[Cross-references]
* GlyTouCan: G73277FY
* JCGGDB: JCGG-STR007923
